Reaction: Maleylacetate (MNXM1363850) + 2 H(+) (MNXM1) = benzene-1,2,4-triol (MNXM722) + O2 (MNXM735438)
Mass and charge balanced.

The same reaction in each source database:
- ModelSEED: O2 + Hydroxyquinol = 2 H+ + Maleylacetate

Names: Benzene-1,2,4-triol:oxygen 1,2-oxidoreductase (decyclizing); 4-hydroxycatechol 1,2-dioxygenase; R03891; hydroxyquinol 1,2-dioxygenase
EC numbers: 1.13.11.37 (hydroxyquinol 1,2-dioxygenase)
Source identifiers: ModelSEED rxn02745
MetaNetX MNXR195740
